fa1coa (cpd11435) in ModelSEED biochemistry

formula C35H59N7O17P3S, charge -3, mass 974.0

Synonyms: Iso-C14:0 CoA  Isotetradecanoyl-CoA

Formed in:
- ATP + CoA + H+ + fa1 <=> PPi + AMP + fa1coa (rxn05247, EC 6.2.1.3)
- CoA + 2 H+ + 12-methyl-tridecanoyl-ACP <=> fa1coa + ACP (rxn05455, EC 2.3.1.0)
Consumed in:
- 0.1 Palmitoyl-CoA + 0.03 strcoa + 0.03 Myristoyl-CoA + 0.01 1ag3p_BS + 0.07 fa11coa + 0.17 fa12coa + 0.01 fa1coa + 0.2 fa3coa + 0.34 fa4coa + 0.05 fa6coa <=> CoA + 0.01 1,2-diacyl-sn-glycerol 3-phosphate (rxn05254, EC 2.3.1.51)
- Glycerol-3-phosphate + 0.1 Palmitoyl-CoA + 0.03 strcoa + 0.03 Myristoyl-CoA + 0.07 fa11coa + 0.17 fa12coa + 0.01 fa1coa + 0.2 fa3coa + 0.34 fa4coa + 0.05 fa6coa <=> CoA + 0.84 H+ + 0.01 1ag3p_BS (rxn05269, EC 2.3.1.15)
- Glycerol-3-phosphate + fa1coa <=> CoA + 1-isotetradecanoyl-sn-glycerol 3-phosphate (rxn10207, EC 2.3.1.15)
- fa1coa + 1-isotetradecanoyl-sn-glycerol 3-phosphate <=> CoA + H+ + 1,2-diisotetradecanoyl-sn-glycerol 3-phosphate (rxn10216, EC 2.3.1.51)